CASP8 (Homo sapiens): relations recorded in Comparative Toxicogenomics Database
Gene-to-gene relations here were derived automatically, often by joining two papers through a shared chemical. They need not mean that one gene acts on the other.

CASP8 changes the state of BID [PMID 9727491, 9727492, 9873064, 11085743, 11114298, 12419244 and 8 more]; CASP3 [PMID 8700869, 9765224, 14673001, 15470142, 15936998, 16200196 and 6 more]; CASP9 [PMID 21801448, 35921948]; PARP1 [PMID 21801448]; PTK2 [PMID 19097688, 20833157, 22002103].
CASP8 controls expression of BCL2 [PMID 20833157]; BCL2L1 [PMID 20833157]; FAS [PMID 29307546]; FASLG [PMID 29307546].
CASP8 has its expression controlled by ALDH2 [PMID 19429258]; ARRB2 [PMID 19239323]; CSF2 [PMID 16174796]; IFNA1 [PMID 21474236]; IFNA13 [PMID 21474236]; IFNG [PMID 16607283]; LAT2 [PMID 32587277]; MAD2L1 [PMID 30885713]; MIR184 [PMID 35690295]; NOG [PMID 27188386]; NPM1 [PMID 25242579]; SOD2 [PMID 25330300, 31175926]; TGFB1 [PMID 28342888]; TNF [PMID 29496522, 30096344]; TNFRSF10B [PMID 30817944]; TNFSF10 [PMID 17767197, 29792947, 30817944]; TP53 [PMID 17637740, 22010212].
CASP8 has its state changed by ABCB1 [PMID 12107157, 15112361, 15703961, 15861398, 15897917, 15981920 and 20 more]; ABCC1 [PMID 12018890, 12485947, 12504668, 15498506, 15561710, 15845416 and 14 more]; ABCC10 [PMID 14749477, 15492279, 16051289, 18071906, 18098270, 19841739 and 2 more]; ABCC2 [PMID 19728331, 34252480]; ABCC4 [PMID 18364470, 27238871]; ABCG2 [PMID 12107157, 15703961, 15897917, 15981920, 16024631, 16868541 and 11 more]; AHR [PMID 22951985, 25734695]; AKR1B1 [PMID 12107157, 15703961, 15897917, 15981920, 16024631, 16868541 and 9 more]; AKR7A2 [PMID 22001351, 24515801]; ALDH1A1 [PMID 16135400, 16242776, 18098270, 27793605]; ALDH1A2 [PMID 10862743, 12547725, 16135400, 16166285, 16242776, 16368932 and 6 more]; ALDH1A3 [PMID 16135400, 16207763, 16242776, 16836633, 17473173, 17526768 and 3 more]; ALPK1 [PMID 27542954]; AQP9 [PMID 15336539, 16434995, 16968895, 17145888, 17673311, 18359480 and 10 more]; ATG5 [PMID 18787411]; ATP7B [PMID 24368744, 24515801]; BAX [PMID 12203115]; BCL2 [PMID 15516989, 18359480, 20856197, 21889928, 30576621]; BGN [PMID 24515801, 35234341]; BMI1 [PMID 21445297, 24515801]; CALM1 [PMID 16935404]; CASP3 [PMID 17013758]; CASP9 [PMID 18790785]; CDKN1A [PMID 15930312]; CES1 [PMID 17283156, 18499340, 18636160].
CASP8 has its state changed by CES2 [PMID 11716702, 12171891, 15592324, 16203781, 16271446, 18182997]; CSF3 [PMID 16434995, 17145888, 17673311, 18359480, 18491231, 18546268 and 6 more]; CXCL8 [PMID 16041517, 22951985, 24515801, 28238931]; CYP1A1 [PMID 15276085, 15720144, 21167276, 21983885, 24515801, 35395335]; CYP1A2 [PMID 12814970, 15276085, 18546268, 21167276, 24515801, 31102647]; CYP1B1 [PMID 15276085, 15479032, 15486995, 15720144, 15958554, 18546268 and 3 more]; CYP26A1 [PMID 16135400, 16242776, 18059332, 18098270]; CYP26B1 [PMID 16135400, 16242776, 18098270, 29379198]; CYP2A6 [PMID 11376561, 18212800, 19816940, 20876774, 26544897]; CYP2C19 [PMID 17222828, 17320762, 24515801, 27238871, 30500380, 31102647]; CYP2D6 [PMID 21402134, 23288922, 24515801, 31102647]; CYP2E1 [PMID 10573527, 15051535, 23288922, 24515801]; CYP3A4 [PMID 17222828, 17320762, 19487251, 19728331, 21402134, 23288922 and 6 more]; CYP3A5 [PMID 21402134, 23288922, 24515801, 26302866]; CYP4F2 [PMID 20301194, 25747538]; DEK [PMID 24515801, 28558019]; DMGDH [PMID 17970047, 23720494]; EIF2AK3 [PMID 18787411]; EPO [PMID 22013135, 24515801]; FADD [PMID 8681376, 9184224, 9311998, 9501089, 10783243, 10894160 and 24 more]; FAS [PMID 8681376, 9184224, 9311998, 9501089, 10783243, 10894160 and 7 more]; FASLG [PMID 8681376, 9184224, 9311998, 9501089, 10783243, 10894160 and 5 more]; GCLC [PMID 11673643, 12504668, 16599007, 17724089, 18556457, 21728338 and 2 more]; GCLM [PMID 12975258, 17724089, 24515801, 32715377]; GSK3B [PMID 24515801, 25246272].
CASP8 has its state changed by GSS [PMID 18487201, 24515801]; GSTA1 [PMID 16890185, 24515801]; GSTM1 [PMID 21925487, 24515801, 25420021]; HCAR2 [PMID 16135400, 16242776, 16386710, 18098270]; HCAR3 [PMID 16135400, 16242776, 16386710, 18098270]; HIF1A [PMID 34717917]; HMOX1 [PMID 15602829, 16135400, 16242776, 18098270, 21660147, 24515801]; HSD11B1 [PMID 19728331, 21453287]; HSPA1A [PMID 16041517, 22951985, 31730894]; IFNA1 [PMID 16568373, 19816940, 20876774, 26544897]; IFNA13 [PMID 16568373, 19816940, 20876774, 26544897]; IFNG [PMID 16568373, 19816940, 20876774, 26544897]; IL1B [PMID 10802230, 24515801]; INS [PMID 16362452, 20620209, 21680998, 24515801, 25734695, 26739624]; ITPK1 [PMID 12925536]; KEAP1 [PMID 21972102, 24515801]; KLF4 [PMID 21833590, 24515801]; KRAS [PMID 27222248]; LEP [PMID 10965932, 17970047]; MAP1LC3B [PMID 20104024]; MAPK8 [PMID 28185768]; MPO [PMID 1666626, 15777082, 17222828, 17320762, 20939553, 21745461 and 5 more]; MUC1 [PMID 20404319, 30041514]; MYC [PMID 12226097, 20620131, 24515801]; NFE2L2 [PMID 11287661, 17121904, 19608619, 20124447, 21843634, 22546375 and 6 more].
CASP8 has its state changed by NNMT [PMID 24515801, 31909875]; NQO1 [PMID 17121904, 19608619, 21034357, 21156818, 24515801]; NR4A1 [PMID 24515801]; NR5A2 [PMID 29515023]; OTUB1 [PMID 24515801, 35234341]; PARK7 [PMID 18331584, 24515801]; PARP1; PDGFRB [PMID 24515801, 29857117]; PIK3C3 [PMID 20104024]; PON1 [PMID 20079818, 24515801]; PON2 [PMID 9329371]; PON3 [PMID 20079818, 24515801]; PPARG [PMID 16135400, 16242776, 18098270]; PTGDS [PMID 16135400, 16242776, 16386710, 18098270]; PTGS1 [PMID 16135400, 16242776, 16386710, 18098270]; PTMA [PMID 19442654, 24515801]; RAF1 [PMID 27222248]; RDH10 [PMID 16135400, 16242776, 16982809, 18098270]; RFK [PMID 21308351, 24515801]; SDR16C5 [PMID 16135400, 16242776, 18098270, 27793605]; SELENOP [PMID 17970047, 27989593]; SLC16A1 [PMID 12893773, 19023563]; SLC22A1 [PMID 17548900, 18359480, 18455702, 20096292, 21165570, 23727915 and 5 more]; SLC22A2 [PMID 19728331, 34252480]; SLC22A4 [PMID 12107157, 15703961, 15897917, 15981920, 16024631, 16868541 and 11 more].
CASP8 has its state changed by SLC22A5 [PMID 12107157, 15703961, 15897917, 15981920, 16024631, 16868541 and 11 more]; SLC22A6 [PMID 12388633, 15812552, 18546268, 21244849]; SLC22A9 [PMID 12388633, 15812552]; SLC29A1 [PMID 14750167, 16868479, 17695509, 18383843, 18992248]; SLC29A4 [PMID 12107157, 15703961, 15897917, 15981920, 16024631, 16868541 and 9 more]; SLC2A1 [PMID 16434995, 17064664, 17145888, 17673311, 18359480, 18491231 and 6 more]; SLC31A1 [PMID 15634647, 16847145, 17021654, 18058806, 18071906, 19728331 and 8 more]; SLC39A2 [PMID 18385089, 24515801]; SLC47A1 [PMID 19172157, 19728331]; SLC7A11 [PMID 17970047, 24515801, 28070112, 35234341]; SLC8A1 [PMID 10329968, 24840272]; SLC9A1 [PMID 12107157, 15703961, 15897917, 15981920, 16024631, 16868541 and 8 more]; SLCO1A2 [PMID 17548900, 18359480, 18455702, 20096292, 21165570, 23727915 and 5 more]; SLCO1B1 [PMID 16479312, 16534140, 17548900, 18172863, 18359480, 18455702 and 18 more]; SLCO1B3 [PMID 16534140, 17548900, 18172863, 18359480, 18455702, 19054763 and 14 more]; SLCO2A1 [PMID 17548900, 18359480, 18455702, 20096292, 21165570, 23727915 and 5 more]; SLCO2B1 [PMID 17548900, 18172863, 18359480, 18455702, 19285480, 20096292 and 10 more]; SLCO5A1 [PMID 17548900, 18359480, 18455702, 20096292, 21165570, 23727915 and 5 more]; SMOX [PMID 17222828, 17320762, 23707493, 27238871]; SNCA [PMID 24515801, 27026137, 27424009]; SOD1 [PMID 22425406]; SOD2 [PMID 15130278, 17121904, 21156818, 24515801]; SQSTM1 [PMID 25668154, 25939952]; SRSF2 [PMID 21157427]; STAT3 [PMID 34717917].
CASP8 has its state changed by SULT2A1 [PMID 19054763]; TGFB1 [PMID 11260395, 14732287, 16242776, 24515801, 34769192]; TNF [PMID 8681376, 8681377, 9311998, 9501089, 9535218, 10783243 and 16 more]; TNFRSF10B [PMID 8681376, 9311998, 9501089, 10783243, 10894160, 10894161 and 11 more]; TNFSF10 [PMID 8681376, 9311998, 9501089, 10783243, 10894160, 10894161 and 36 more]; TP53 [PMID 12967322, 20856197, 24515801]; TP73 [PMID 21801448]; TUBA4A [PMID 17970047, 28478440]; TYMP [PMID 15492279]; TYR [PMID 20685355, 24515801]; YAP1 [PMID 20947521]; ZFAND2A [PMID 31540997].
CASP8 is affected by (+)-Tetrandrine [PMID 25266202, 26822499, 31255635]; (+)-alpha-viniferin [PMID 16158945]; (+)-catechin [PMID 20206613]; (-)-anisomycin [PMID 18241849]; (-)-epigallocatechin 3-gallate [PMID 22079256]; (-)-gambogic acid [PMID 24291039, 24373880]; (20S)-ginsenoside Rg3 [PMID 26427350]; (R,R,R)-alpha-tocopherol [PMID 20686688]; (Z)-3-butylidenephthalide [PMID 16987298]; 1'-acetoxychavicol acetate [PMID 15905586]; 1,4-benzoquinone [PMID 32478940]; 1,4-naphthoquinone [PMID 20138029]; 1-nitropyrene [PMID 12393170]; 12-HETE [PMID 25600587]; 14-Deoxy-11,12-didehydroandrographolide [PMID 27089844]; 15-deoxy-delta(12,14)-prostaglandin J2 [PMID 15498850, 20174873]; 17beta-estradiol [PMID 12574206, 16413991, 19095654, 31278978, 36460128]; 2,2',4,4',5,5'-hexachlorobiphenyl [PMID 20638727]; 2,2',4,4'-Tetrabromodiphenyl ether [PMID 16488489, 25462306, 26808241, 27589474]; 2,3,7,8-tetrachlorodibenzodioxine [PMID 16039398, 22666406, 24349563]; 2-(2-amino-3-methoxyphenyl)chromen-4-one [PMID 19074641, 20118622, 20696234, 21165570, 21964635, 25888188]; 2-Hydroxy-6-(8,11,14-pentadecatrienyl)benzoic acid [PMID 18349320]; 2-acetamidofluorene [PMID 11960367]; 2-hydroxyethyl methacrylate [PMID 19176594]; 2-methoxy-17beta-estradiol [PMID 23967052].
CASP8 is affected by 28-deoxonimbolide [PMID 21381696]; 3,3',5,5'-tetraiodothyroacetic acid [PMID 35151786]; 3-(4,5-dimethylthiazol-2-yl)-2,5-diphenyltetrazolium bromide [PMID 22401948]; 3-chloropropane-1,2-diol [PMID 27732882, 28070108]; 3-methyladenine [PMID 20104024]; 4'-epidoxorubicin [PMID 23867903]; 4,5,6,7-TETRABROMOBENZOTRIAZOLE [PMID 16489027]; 4-hydroxynon-2-enal [PMID 12419474]; 4-hydroxyphenyl retinamide [PMID 16230421, 17273769]; 4-nitro-m-cresol [PMID 29307546]; 4-phenylbutyric acid [PMID 31364909]; 5-aminolevulinic acid [PMID 21138480]; 5-aza-2'-deoxycytidine [PMID 16607283, 17283156, 18636160, 18649362, 18819746, 19214542 and 4 more]; 5-azacytidine [PMID 18082045, 23395740]; 5-fluorouracil [PMID 10568827, 10779637, 10891390, 12414664, 14607657, 15585135 and 14 more]; 6-bromoindirubin-3'-oxime [PMID 28414160]; 6-formylpterin [PMID 16019850]; 9-Methoxycamptothecin [PMID 23369935]; 9-cis-retinoic acid [PMID 16449964]; 9-hydroxycanthin-6-one [PMID 29225138]; ABT-737 [PMID 20104024]; Ala-Gln [PMID 16368960]; Aloe emodin [PMID 19928967]; Arsenic [PMID 25304211, 27838757]; Arsenic Trioxide [PMID 10721769, 12148893, 12684647, 12975549, 14726646, 16010437 and 35 more].
CASP8 is affected by Auriculasin [PMID 30817944]; B 581 [PMID 12085227]; BAY11-7085 [PMID 32652169]; Bardoxolone methyl [PMID 25246272]; Beta-Solamarine [PMID 17619073]; Bisphenol A diglycidyl ether [PMID 15698426]; Brusatol [PMID 33465425]; Butylparaben [PMID 24481588]; CD437 [PMID 10766194, 16024638]; Ca ++ [PMID 19284563]; Calcimycin [PMID 25410152]; Carnitine [PMID 32478940]; Chalcone analog [PMID 20620131]; Cinobufotalin [PMID 22898211]; Clonidine [PMID 28115640]; Copper [PMID 20931265, 22951949]; D-gluconic acid [PMID 27017951]; DDE [PMID 19545618, 24576310]; Dasatinib [PMID 18550857, 19398150]; Delta(9)-tetrahydrocannabinol [PMID 16039398]; Destruxin B [PMID 23751424]; Di-n-hexyl phthalate [PMID 33043605]; Dithiothreitol [PMID 7491977, 16219905]; Docetaxel [PMID 16361572, 20404319, 33775687]; EC 3.4.21.4 (trypsin) inhibitor [PMID 19481592].
CASP8 is affected by Echimidine [PMID 29458164]; Echinocystic acid [PMID 15863893]; Eicosapentaenoic Acid [PMID 15698426, 35395232]; Evodiamine [PMID 15710601]; Glucose [PMID 12388107, 19587355, 33962019]; Glyphosate [PMID 32800223]; Gold [PMID 22178767, 36057382]; Grifolin [PMID 15949805]; Heliotrine [PMID 29458164]; Honokiol [PMID 15802533]; Ilimaquinone [PMID 24930757]; KU-55933 [PMID 26208482]; L-ascorbic acid [PMID 17879260, 23711929, 30597948]; LY294002 [PMID 15850772, 15942663, 20856197, 27032576]; Licochalcone A [PMID 30055311, 30983163]; Licochalcone B [PMID 35948134]; Lipstatin [PMID 20577697]; Lithium [PMID 11756416, 15475000]; Lupiwighteone [PMID 31604113]; ML-7 [PMID 26446980]; MeIQx [PMID 20816883]; Monobutylphthalate [PMID 35861251]; N(alpha)-methyl-L-tryptophan [PMID 23788630]; N,N,N',N'-tetrakis(2-pyridylmethyl)ethylenediamine [PMID 16606632, 17979179]; N,N-dimethylsphingosine [PMID 19284563].
CASP8 is affected by N-(2-aminoethyl)-5-chloroisoquinoline-8-sulfonamide [PMID 15520213]; N-(p-amylcinnamoyl)anthranilic acid [PMID 35395232]; N-Acetyl-S-(1,2-dichlorovinyl)-cysteine [PMID 16844155]; N-acetyl-L-cysteine [PMID 7491977, 8760145, 15139008, 16169029, 17574045, 18457675 and 16 more]; N-acetylsphingosine [PMID 12853972]; N-benzyloxycarbonyl-L-leucyl-L-leucyl-L-leucinal [PMID 15498850, 18457675]; N-methyl-4-phenylpyridinium; N-tosyl-L-phenylalanyl chloromethyl ketone [PMID 10467400, 10616907, 10640779, 12016129, 17136479]; NORCANTHARIDIN [PMID 20040369, 21266192, 29193574, 34272796]; NS-398 [PMID 12414664]; Niacin [PMID 18550065]; Nicotinic acid [PMID 18550065]; Niflumic acid [PMID 21067863]; Nodularin [PMID 27061667]; Nutlin-3 [PMID 16014563]; Obacunone [PMID 21333732, 25592883]; Omeprazole [PMID 18336733]; Panduratin A [PMID 16497706]; Parthenin [PMID 25196075]; Pendulone [PMID 35288263]; Pentoxifylline [PMID 20804743]; PhIP [PMID 20816883]; Punicalagin [PMID 28709945]; Pyridostigmine bromide [PMID 31175926]; Resveratrol [PMID 12902349, 12925042, 14749477, 15489888, 15763656, 16617056 and 29 more].
CASP8 is affected by Rhein [PMID 21457705, 31436023]; Riluzole [PMID 19528481]; Ro 31-8220 [PMID 18054255]; Rosmarinic Acid [PMID 36863647]; S-(1,2-dichlorovinyl)-L-cysteine [PMID 29129777]; S-allylcysteine [PMID 31067004]; S-butyl-DL-homocysteine (S,R)-sulfoximine [PMID 17145888]; S-nitrosoglutathione [PMID 20153346]; S3I-201 [PMID 24525192]; SB 203580 [PMID 10873158, 18457675, 18599499, 22644961, 27032576, 29159945 and 2 more]; SB 415286 [PMID 15475000, 15942663]; Salinomycin [PMID 19682730]; Salmeterol xinafoate [PMID 15536434]; Selenium [PMID 12432279, 17970047, 19244175, 27920530]; Senkirkine [PMID 29458164]; Sesamol [PMID 27270451]; Spiruchostatin A [PMID 25078973]; Suillin [PMID 19616521]; Tanshinone I [PMID 26203587]; Tea [PMID 26800624]; Terfenadine [PMID 15288570, 16569656, 20570632]; Thioctic Acid [PMID 27544635]; Thymol [PMID 21640085]; Tiron [PMID 17395010, 19481559]; Tomentosin [PMID 30917517].
CASP8 is affected by Trolox [PMID 23711929]; U0126 [PMID 16972261, 20301194, 22706169, 27032576, 29193574]; Verapamil [PMID 24373880]; Vincristine [PMID 16001973, 22010212]; Y-27632 [PMID 28743511]; Zinc deficiency [PMID 16606632]; acetylsalicylic acid [PMID 11034327, 15481331, 15489888, 16199534, 18483385, 20457246 and 1 more]; acid [PMID 19074641]; aclacinomycin A [PMID 20399885]; acrolein [PMID 17222828, 17320762, 18951912, 27238871]; actinomycin D [PMID 16001973]; adenosine [PMID 16469385, 17303086]; aflatoxin B1 [PMID 27017951, 28789997, 28943387, 30668976, 34214637]; alantolactone [PMID 22721982]; alborixin [PMID 27378626]; all-trans-acitretin [PMID 18624760]; all-trans-retinoic acid [PMID 16135400, 16242776, 18098270, 33167477]; alpha-mangostin [PMID 24480042]; alvocidib [PMID 10896673, 12231544, 12589031, 15634644, 16012789, 16951203]; amiloride [PMID 15607733, 16059913]; amiodarone [PMID 21292685]; amlodipine [PMID 16516327]; andrographolide [PMID 19097688, 24563380]; anthra[1,9-cd]pyrazol-6(2H)-one [PMID 15501958, 15767555, 16061660, 16972261, 17145888, 19074641 and 7 more]; antimycin A [PMID 32662599].
CASP8 is affected by antineoplastic agent [PMID 22010212]; apigenin [PMID 15486995]; arachidonic acid [PMID 19720122]; asarone [PMID 29174417]; atorvastatin [PMID 15705602, 18172863]; auranofin [PMID 20542334]; azadirachtin A [PMID 20429769]; azadiradione [PMID 21381696]; bathocuproine disulfonic acid [PMID 15477007]; beauvericin [PMID 29203277]; belinostat [PMID 26272509, 27188386]; bendamustine [PMID 12948851]; benzene-1,2,4-triol [PMID 23776099]; benzo[a]pyrene [PMID 12393170, 16041517, 21774909, 22228805, 22951985, 24239969 and 3 more]; benzo[a]pyrene diol epoxide I [PMID 21983885]; benzo[e]pyrene [PMID 18586875, 19899995]; benzophenanthridine [PMID 23117580]; berberine [PMID 20656010]; betulin [PMID 32190974]; betulinic acid [PMID 26772157, 29454615]; bis(2-chloroethyl) sulfide [PMID 12482751, 16738803, 16935404, 18161513, 20226831]; bis(2-ethylhexyl) phthalate [PMID 22155658, 25701202, 31163220]; bisphenol A [PMID 21277958, 23900028, 25454643, 27539358, 29275510, 30036487 and 10 more]; bisphenol F [PMID 33916708]; bleomycin A2 [PMID 26800624].
CASP8 is affected by borrelidin [PMID 14563161]; bortezomib [PMID 12393500, 12893773, 12902978, 15070698, 15173093, 15930312 and 27 more]; bosentan [PMID 12388107]; bromoacetate [PMID 19753638]; bupropion [PMID 21354251]; busulfan [PMID 18339423, 19732952]; butan-1-ol [PMID 19284563]; butein [PMID 35130734]; cadmium atom [PMID 27687512]; cadmium dichloride [PMID 12160620, 16421179, 19426795, 21136600, 21252392, 21420465 and 8 more]; cadmium sulfide [PMID 27866839]; caffeine [PMID 35688186]; calcitriol [PMID 20699664, 22615136]; calyculin a [PMID 12853972]; camptothecin [PMID 10896673, 15475000, 15958570, 19633536, 30581319, 30885713 and 1 more]; cannabidiol [PMID 27932991, 30096889, 31699976, 31801206, 33019509]; cantharidic acid [PMID 29159945, 29345422, 31916385]; cantharidin [PMID 27113412]; capsaicin [PMID 19502594, 19846903, 19939880, 22200406]; carbamazepine [PMID 24752500]; carbonyl cyanide p-trifluoromethoxyphenylhydrazone [PMID 16039398]; carnosic acid [PMID 28918123]; casticin [PMID 27862857, 29098808]; catechol [PMID 23776099]; celastrol [PMID 21466843, 27374097].
CASP8 is affected by celecoxib [PMID 12824303, 15197583, 15489888, 15499625, 15572759, 18172863 and 1 more]; cerivastatin [PMID 15705602]; chalcones [PMID 30576621, 32856275]; chelerythrine [PMID 12388107, 19074641]; chlorambucil [PMID 11675354]; chloroacetaldehyde [PMID 17035713]; chloroquine [PMID 15139008, 27692344, 28906492]; chlorothalonil [PMID 34549778]; chlorpyrifos [PMID 32800223]; chondroitin sulfate [PMID 17879260]; chromium(3+) trichloride [PMID 14741615]; chromium(6+) [PMID 25448439, 27793765]; chromone [PMID 30256521]; chrysazin [PMID 21126053]; chrysin [PMID 18457675, 20457140, 21195158, 25770930]; ciglitazone [PMID 17425601, 21067863]; cimetidine [PMID 17273750, 20127008]; cinnamaldehyde [PMID 15964311]; ciprofloxacin [PMID 11875713]; cisplatin [PMID 16009487, 16803524, 17021654, 17574045, 17619073, 18058806 and 24 more]; cladribine [PMID 11672427, 12948851, 15516989, 19006566, 21679466]; clavulone II [PMID 15920677]; cobalt dichloride [PMID 16374551]; copper(II) sulfate [PMID 19549813]; cordycepin [PMID 21310227].
CASP8 is affected by coumarin [PMID 32578917]; crizotinib [PMID 31706006]; crocidolite asbestos [PMID 22608188, 23634900]; crocin-1 [PMID 32886819]; cucurbitacin I [PMID 24858077]; curcumin [PMID 12216086, 12388107, 14555224, 15489888, 16173963, 16219905 and 11 more]; cycloheximide [PMID 12760867, 12925536, 15924153, 18222423]; cyclophosphamide [PMID 17898787, 22010212]; cyclosporin A [PMID 15548389]; cylindrospermopsin [PMID 23726867]; cytarabine [PMID 12780785, 12853972, 18549619, 22010212]; dabrafenib [PMID 27458080]; dacarbazine [PMID 17410615]; daunorubicin [PMID 12780785]; delphinidin [PMID 25954945, 30125548, 33955636]; deltamethrin [PMID 32800223]; demethoxycurcumin [PMID 33582110]; demethoxyfumitremorgin C [PMID 28359723]; deoxynivalenol [PMID 18599499, 22846391, 30668976, 34673182]; desferrioxamine B [PMID 16374551, 33962019, 35690295]; dexamethasone [PMID 10467400, 11399061, 15489888, 15576458, 17070682, 29928335]; dexmedetomidine [PMID 18724006]; diallyl disulfide [PMID 30677442]; diallyl trisulfide [PMID 22578287, 22595511, 28571773]; diazinon [PMID 27920530].
CASP8 is affected by dibenziodolium [PMID 33577942]; diclofenac [PMID 14609740, 15489888, 20237495, 24752500, 27313093]; dicoumarol [PMID 10531305]; dieckol [PMID 31291034]; diepoxybutane [PMID 29792945]; diethyldithiocarbamic acid [PMID 22951949]; diethylstilbestrol [PMID 16413991]; digitoxin [PMID 22037315, 34717917]; dimethyl fumarate [PMID 26683377]; dioscin [PMID 22334414, 29990575, 33359023]; diosgenin [PMID 16331273]; dioxygen [PMID 23452621]; dipyridamole [PMID 17303086]; disodium selenite [PMID 34520753]; docosahexaenoic acid [PMID 15698426, 27329536]; dodecanoic acid [PMID 18413660]; donepezil hydrochloride [PMID 20522977]; dorsomorphin [PMID 27188386]; doxorubicin [PMID 12107157, 15505089, 15571967, 15703961, 15799720, 15868924 and 32 more]; eckol [PMID 21514314]; ellipticine [PMID 21843585]; emodin [PMID 27032576]; entinostat [PMID 26272509, 27188386]; enzalutamide [PMID 32805266]; epichlorohydrin [PMID 29792945].
CASP8 is affected by esculetin [PMID 16051289]; etacrynic acid [PMID 23082001]; ethanol; etoposide [PMID 15475000, 21745461, 21801448, 22010212]; fangchinoline [PMID 28754437]; fenbendazole [PMID 35569513]; fexofenadine [PMID 15663564]; fingolimod hydrochloride [PMID 25939952]; fisetin [PMID 21216935, 21964635, 28181380]; flavanone [PMID 22056764]; flavones [PMID 20674374]; flavonols [PMID 28235426]; flubendazole [PMID 32652169]; fluticasone [PMID 15536434]; fluvastatin [PMID 24964743]; folic acid [PMID 16361273, 29250709, 30581319]; formononetin [PMID 23867903]; fucoidan [PMID 16201850]; gallic acid [PMID 22245431]; gallium atom [PMID 21194614]; gardenin B [PMID 27423764]; gastrin-17 [PMID 15623601]; gedunin [PMID 21381696]; gefitinib [PMID 31168030]; gemcitabine [PMID 12479703, 14750167, 17159604, 17671697, 18089714, 20699664 and 1 more].
CASP8 is affected by genistein [PMID 18546268, 19497411, 23452621]; geraniol [PMID 30506710]; gingerol [PMID 25034532, 28249781]; glabridin [PMID 29663662]; glutaraldehyde [PMID 28236482]; glutathione [PMID 16219905, 24515801]; glycyrrhizinic acid [PMID 35844403]; guggulsterone [PMID 15322087, 17475222]; helenalin [PMID 15930313, 16024638, 18413660]; heterocyclic compound [PMID 19014919, 26683377]; homocysteine [PMID 25888188, 29250709]; hyaluronic acid [PMID 17879260, 20237495]; hydrazone [PMID 22056764]; hydrogen peroxide [PMID 15799720, 16157298, 16647178, 21179406, 21431366]; hydroquinone [PMID 23288922, 23776099]; hydroquinone O-beta-D-glucopyranoside [PMID 17103032]; hyperforin [PMID 32485087]; ibuprofen [PMID 9890559, 15489888]; icariin [PMID 17499557]; icariside II [PMID 19289254]; idelalisib [PMID 31445927]; imatinib methanesulfonate [PMID 12231544, 19208803]; indirubin-3'-monoxime [PMID 18958680]; indole-3-methanol [PMID 15811958, 16082211, 21948866, 32070777]; indometacin [PMID 15265368, 15489888, 15812552].
CASP8 is affected by ionomycin [PMID 12165276, 15477007, 25613284]; irinotecan [PMID 16432164, 18182997]; iron dichloride [PMID 35984750]; iron(2+) sulfate (anhydrous) [PMID 17879260]; isoflavones [PMID 18640131]; isoliquiritigenin [PMID 15729620, 16158945]; isoquercitrin [PMID 30597948]; isotretinoin [PMID 16135400]; isovitexin 8-C-beta-glucoside [PMID 26084452]; ivermectin [PMID 32959892]; juglone [PMID 20138029]; linalool [PMID 26703569]; lipopolysaccharide [PMID 10531305, 10640779, 11739238, 12135912, 14670622, 15375559 and 24 more]; lithocholic acid [PMID 19054763]; lonafarnib [PMID 15090542, 16118318]; lonidamine [PMID 21889928]; loratadine [PMID 20570632]; lovastatin [PMID 15180944, 15705602]; lupeol [PMID 30506710]; luteolin [PMID 15334063, 16140950, 24525192, 25448439]; luteolin 7-O-beta-D-glucoside [PMID 34165247]; luteolin 7-O-neohesperidoside [PMID 26084452]; lycopene [PMID 16886892]; magnesium oxide [PMID 27920530]; mancozeb [PMID 22824503].
CASP8 is affected by maneb [PMID 22824503]; mangiferin [PMID 32420661, 37455591]; masoprocol [PMID 17645780]; melatonin [PMID 19012662, 21431366, 33962019]; melittin [PMID 22027265]; mercaptoethanol [PMID 7491977]; mercury dibromide [PMID 26272509, 27188386]; metformin [PMID 15531508, 29309887]; methotrexate [PMID 17400583, 17637740, 22010212, 25330300, 36482745]; methoxsalen [PMID 22796345]; methylarsonous acid [PMID 20045430]; methylmercury chloride [PMID 23458150, 28001369]; metiram [PMID 32800223]; mevalonic acid [PMID 24964743]; mifepristone [PMID 12645856, 17070682]; mitomycin C [PMID 10960761, 12181741, 16019139, 17021654, 17094455, 17530733 and 1 more]; mitoxantrone [PMID 12948851, 32894303]; molybdenum atom [PMID 26391003]; mono(2-ethylhexyl) phthalate [PMID 35861251]; monobenzyl phthalate [PMID 35861251]; monoethyl phthalate [PMID 35861251]; morphine [PMID 11590188, 19070643, 19239323]; muramyl dipeptide [PMID 18413660]; myricetin [PMID 29698783]; naproxen [PMID 15489888].
CASP8 is affected by nelfinavir [PMID 20105315]; neoxanthin [PMID 17186379]; neurotensin [PMID 17000667]; nickel atom [PMID 21054559, 23638002, 24840272, 36073959]; nickel sulfate [PMID 17636246]; niclosamide [PMID 20215516, 35115509]; nimesulide [PMID 19360361, 21745461]; nimustine [PMID 26418950]; nitric oxide [PMID 15126337]; nitrogen oxide [PMID 16041517]; nitroprusside [PMID 16374551, 17067557]; nobiletin [PMID 33058988]; nocodazole [PMID 28412508]; norfloxacin [PMID 32320760]; nystatin [PMID 12902349]; obeticholic acid [PMID 27939613]; ochratoxin A [PMID 17316727, 24755393, 27193732]; okadaic acid [PMID 19084044, 23288922, 31926150]; olaparib [PMID 25531448, 26544897]; oleandrin [PMID 24172227]; oleanolic acid [PMID 20005942, 37345903]; omethoate [PMID 26688254]; organometallic compound [PMID 18760261, 21194614, 26391003]; organotin compound [PMID 32525019]; orlistat [PMID 18796435, 20577697].
CASP8 is affected by osthole [PMID 29319219]; ouabain [PMID 31436044]; oxaliplatin [PMID 19728331]; oxidopamine [PMID 20851755]; ozone [PMID 12162464, 15064226, 23665308]; p-chloromercuribenzoic acid [PMID 26272509, 27188386]; p-cresol [PMID 25668154]; paclitaxel [PMID 11716366, 14749477, 15492279, 15907983, 16051289, 16168113 and 8 more]; panobinostat [PMID 21791302, 22923501, 26272509, 27188386]; paracetamol [PMID 12005112, 21420995, 29067470, 33387578]; paraquat [PMID 17064354, 20506652, 20851755, 20883675, 26468117, 27288846 and 2 more]; parthenolide [PMID 16921510, 18413660, 19284563, 20154269]; patulin [PMID 33577942]; perfluorooctane-1-sulfonic acid [PMID 21075133]; perifosine [PMID 15781658, 32587277]; pevonedistat [PMID 24634471]; phenethyl caffeate [PMID 15291876, 26562779]; phenethyl isothiocyanate [PMID 16054126, 32070777]; phenol [PMID 23776099]; phenylbutazone [PMID 15489888]; phenylephrine [PMID 31605733]; phenylmercury acetate [PMID 26272509, 27188386]; phorbol 13-acetate 12-myristate [PMID 12165276, 15477007, 16174796, 16376386, 17767925, 17984113 and 5 more]; phosphatidylcholine(1+) [PMID 21695227]; phylloquinone [PMID 20301194].
CASP8 is affected by pinostrobin [PMID 37208425]; platycodin D [PMID 16631160, 20412017, 23867902]; poly(I:C) [PMID 19563882, 21418039]; polyphenol [PMID 24021570, 26800624]; polyphosphates [PMID 27458080, 27481191]; pomalidomide [PMID 29928335]; porphyrins [PMID 26468117]; potassium chromate [PMID 22079256]; prazosin [PMID 26449523]; prodigiosin [PMID 15746575, 31077745]; progesterone [PMID 22615136, 23482746]; propylparaben [PMID 24481588]; protoporphyrin [PMID 16051694]; psoralen [PMID 31364909]; puerarin [PMID 20416161]; pyridoxine [PMID 28716455]; pyrimethamine [PMID 18593930]; pyrogallol [PMID 19000662]; pyrrolidine dithiocarbamate [PMID 10661865, 11739238, 12016129, 12388107, 15382119, 15477007 and 3 more]; quercetin [PMID 16158945, 16794257, 17548900, 17876056, 18359480, 18377872 and 13 more]; quercitrin [PMID 25193878]; raloxifene hydrochloride [PMID 16497877, 27999800, 29705353]; reactive oxygen species [PMID 19464277]; regorafenib [PMID 30801954]; ribavirin [PMID 12760867].
CASP8 is affected by rifampicin [PMID 11958592, 12645856]; ritonavir [PMID 16174765]; rubimaillin [PMID 19716835]; rubitecan [PMID 21695227]; safrole [PMID 21591240]; sanguinarine [PMID 19346183, 23660334, 24345465]; sappanchalcone [PMID 32590072]; scoparone [PMID 16376386]; selenocystine [PMID 35863474]; selenomethylselenocysteine [PMID 25321483]; selumetinib [PMID 27222248]; senecionine [PMID 29458164]; serotonin [PMID 11076827]; sesquiterpene [PMID 18070620]; silibinin [PMID 16777994]; silver molecular entity [PMID 30096344]; simvastatin [PMID 12962723, 15705602, 20464445, 20883752, 21910007]; sirolimus [PMID 15571967, 15767555, 17121904, 18058806, 25307878]; sitaxentan [PMID 12388107]; sodium arsenite [PMID 12241537, 12676792, 22706169, 23069812, 23219847, 24100277 and 4 more]; sodium chloride [PMID 23634900]; sodium dichromate [PMID 18544562]; sodium disulfite [PMID 33957602]; sodium fluoride [PMID 19852076, 21708216]; sorafenib [PMID 16007148, 16109713, 17909059, 18200035, 18787411, 20071162 and 1 more].
CASP8 is affected by spiruchostatin B [PMID 25078973]; staurosporine [PMID 16007152, 19352495, 24658017, 29458164, 31926150]; sulfasalazine [PMID 9486988, 12135912, 15564333]; sulforaphane [PMID 26833863, 29792947, 31838189]; sulindac [PMID 15489888, 16159934, 21171083]; sulindac sulfide [PMID 11559570, 11912124, 12085227, 12203115, 12414664, 16886631]; sulindac sulfone [PMID 11559570]; syringic acid [PMID 33759321]; tacedinaline [PMID 21771726]; tacrolimus hydrate [PMID 15548389]; talmapimod [PMID 16617327]; tamoxifen [PMID 15489888, 17767197, 18790785]; tanespimycin [PMID 17121904]; tangeretin [PMID 33058988]; temozolomide [PMID 17638900, 21514314, 26418950]; tert-butyl hydroperoxide [PMID 35690295]; thalidomide [PMID 15858615]; thiazoles [PMID 19014919]; thiosemicarbazone [PMID 20931265]; tioguanine [PMID 22010212]; titanium dioxide [PMID 30320338]; topotecan [PMID 16516327, 20457140]; trichostatin A [PMID 15781658, 16904634, 18819746, 21345073, 24935251, 25232110 and 2 more]; trifluridine [PMID 19816940]; troglitazone [PMID 12680223, 14508522, 16820965, 17425601, 19631733, 28973697].
CASP8 is affected by trovafloxacin [PMID 24097668]; ursodeoxycholic acid [PMID 16432164, 19728331, 21362627]; ursolic acid [PMID 20005942]; valproic acid [PMID 17292431, 19006566, 21771726, 22814014, 23179753, 24383497 and 7 more]; vanadium molecular entity [PMID 26391003]; vanadyl sulfate; vorinostat [PMID 12893773, 15173093, 15781658, 15897598, 16377638, 17351739 and 11 more]; wortmannin [PMID 20104024]; xanthohumol [PMID 15995977, 26297991, 32070777, 35229981]; zearalenone [PMID 30600648, 30668976]; zebularine [PMID 23320119]; zidovudine [PMID 27238871]; zinc oxide [PMID 27544635]; zinc protoporphyrin [PMID 16051694]; zinc pyrithione [PMID 20151177, 21424779]; zinc sulfate [PMID 16606632, 27017951]; ziram [PMID 22159898]; zoledronic acid [PMID 19036117, 20977926].
CASP8 is in a complex with ATG5; FADD [PMID 9501089, 11717445, 14681455, 15383280, 15746428, 18635548 and 4 more]; FAS [PMID 9501089, 11717445, 15383280, 18635548]; HSPA5; TNFRSF10B.